isophorone
Homo sapiens, Comparative Toxicogenomics Database, MeSH C005940

Isophorone results in increased activity of protein:
- TRPV1 (PMID 27545873)

Interactions in context:
- isophorone binds to and results in decreased activity of PGR protein (PMID 27633901)
- isophorone binds to and results in decreased activity of PPARG protein (PMID 27633901)
